# Histone H2A type 1-J (gene HIST1H2AJ, UniProt Q99878, HMDBP01937, locus 6p22.1); also called Histone H2A/e

Organism: Homo sapiens
Location: Nucleus; Chromosome
General function: Involved in DNA binding
Specific function: Core component of nucleosome. Nucleosomes wrap and compact DNA into chromatin, limiting DNA accessibility to the cellular machineries which require DNA as a template. Histones thereby play a central role in transcription regulation, DNA repair, DNA replication and chromosomal stability. DNA accessibility is regulated via a complex set of post-translational modifications of histones, also called histone code, and nucleosome remodeling
Domains: Histone (PF00125)

## Associated metabolites
Calcium

## Gene Ontology
Component: protein-dna complex; nucleosome; macromolecular complex; organelle; membrane-bounded organelle; intracellular membrane-bounded organelle; nucleus
Function: nucleic acid binding; dna binding; binding
Process: cellular process; cellular component organization at cellular level; organelle organization; chromosome organization; chromatin organization; nucleosome assembly; nucleosome organization

## References
PMID 14574404, PMID 15489334, PMID 19203578, PMID 15010469, PMID 18001824, PMID 18001825, PMID 19203579, PMID 12408966, PMID 15078818, PMID 15386022, PMID 15823041, PMID 16359901, PMID 16702407, PMID 16457589, PMID 16319397, PMID 9439656